MNXR170512: reaction in the MetaNetX namespace

Reaction: reduced [NADPH--hemoprotein reductase] + ent-cassa-12,15-diene + O2 = oxidized [NADPH--hemoprotein reductase] + ent-cassa-12,15-dien-2beta-ol + H2O
Not balanced or not checked.

The same reaction in each source database:
- Rhea 55484: ent-cassa-12,15-diene + reduced [NADPH--hemoprotein reductase] + O2 = ent-cassa-12,15-dien-2beta-ol + oxidized [NADPH--hemoprotein reductase] + H2O + H(+)
